Bis(3-aminopropyl)amine (cpd02142) in ModelSEED biochemistry

formula C6H19N3, charge 2, mass 134.0; SMILES [NH3+]CCCNCCC[NH3+]; InChIKey OTBHHUPVCYLGQO-UHFFFAOYSA-P

Synonyms: 3,3'-Iminobispropylamine; 3,3'-iminobispropylamine; N-3-aminopropyl-1,3-diaminopropane; sym-norspermidine; N-(3-ammoniopropyl)propane-1,3-diaminium; N-(3-azaniumylpropyl)propane-1,3-diaminium; Norspermidine; bis(3-azaniumylpropyl)azanium trication

KEGG C03375; MetaCyc NORSPERMIDINE; ChEBI 57920

Formed in:
- 1,3-Propanediamine + S-Adenosylmethioninamine => 2 H+ + 5-Methylthioadenosine + Bis(3-aminopropyl)amine (rxn02343, EC 2.5.1.23)
- Carboxynorspermidine => CO2 + Bis(3-aminopropyl)amine (rxn15950, EC 4.1.1.-, 4.1.1.96)
- H2O + O2 + 1,5,9,13-tetraazatridecane => H2O2 + 3-Aminopropanal + Bis(3-aminopropyl)amine (rxn20936, EC 1.5.3.16)
- 7 H2O + Vibriobactin => H+ + 2 L-Threonine + 3 2,3-Dihydroxybenzoate + Bis(3-aminopropyl)amine (rxn21287)
Consumed in:
- Bis(3-aminopropyl)amine + 2,3-dihydroxybenzoate-VibB <=> H2O + DHB-NSPD + VibB (rxn21289)
- S-Adenosylmethioninamine + Bis(3-aminopropyl)amine => H+ + 5-Methylthioadenosine + 1,5,9,13-tetraazatridecane (rxn40871, EC 2.5.1.126)
- H+ + Bis(3-aminopropyl)amine + 2,3-dihydroxybenzoate-VibB <=> ACP + DHB-NSPD (rxn47422)